short-chain 2-methylacyl-CoA dehydrogenase
EC 1.3.8.5
Class: Oxidoreductases > Acting on the CH-CH group of donors > With a flavin as acceptor
Systematic name: short-chain 2-methylacyl-CoA:electron-transfer flavoprotein 2-oxidoreductase
Also called: ACADSB (gene name); 2-methylacyl-CoA dehydrogenase; branched-chain acyl-CoA dehydrogenase (ambiguous); 2-methyl branched chain acyl-CoA dehydrogenase; 2-methylbutanoyl-CoA:(acceptor) oxidoreductase; 2-methyl-branched-chain-acyl-CoA:electron-transfer flavoprotein 2-oxidoreductase; 2-methyl-branched-chain-enoyl-CoA reductase

Reaction:
* 2-methylbutanoyl-CoA + electron-transfer flavoprotein = (E)-2-methylbut-2-enoyl-CoA + reduced electron-transfer flavoprotein + H+

Reactions in KEGG:
* Hexanoyl-CoA + FAD <=> trans-Hex-2-enoyl-CoA + FADH2 (R04751)
* 2-Methylpropanoyl-CoA + Acceptor <=> 2-Methylprop-2-enoyl-CoA + Reduced acceptor (R02661)
* (S)-2-Methylbutanoyl-CoA + Acceptor <=> 2-Methylbut-2-enoyl-CoA + Reduced acceptor (R03172)
* 2-Methylbutanoyl-CoA + Electron-transferring flavoprotein <=> 2-Methylbut-2-enoyl-CoA + Reduced electron-transferring flavoprotein + H+ (R03169)

Substrates:
* 2-methylbutanoyl-CoA; electron-transfer flavoprotein

Products:
* (E)-2-methylbut-2-enoyl-CoA; reduced electron-transfer flavoprotein; H+

Pathways:
* Fatty acid degradation (map00071)
* Valine, leucine and isoleucine degradation (map00280)
* Metabolic pathways (map01100)
* Biosynthesis of secondary metabolites (map01110)

Comment:
* A flavoprotein (FAD). The mammalian enzyme catalyses an oxidative reaction as a step in the mitochondrial beta-oxidation of short-chain 2-methyl fatty acids and participates in isoleucine degradation. The enzyme from the parasitic helminth Ascaris suum catalyses a reductive reaction as part of a fermentation pathway, shuttling reducing power from the electron-transport chain to 2-methyl branched-chain enoyl CoA.

Orthologs:
* short-chain 2-methylacyl-CoA dehydrogenase (ACADSB, K09478): human ACADSB
* short-chain 2-methylacyl-CoA dehydrogenase (acdH, K11410)

History:
* EC 1.3.8.5 created 1992 as EC 1.3.1.52, transferred 2012 to EC 1.3.8.5 (EC 1.3.99.12, created 1986, incorporated 2020), modified 2020

References:
* Ikeda Y et al. Separation and properties of five distinct acyl-CoA dehydrogenases from rat liver mitochondria. Identification of a new 2-methyl branched chain acyl-CoA dehydrogenase. J Biol Chem 258:1066-76 (1983) PMID:6401712
* Komuniecki R et al. Purification and characterization of the 2-methyl branched-chain Acyl-CoA dehydrogenase, an enzyme involved in NADH-dependent enoyl-CoA reduction in anaerobic mitochondria of the nematode, Ascaris suum. J Biol Chem 260:4770-7 (1985) PMID:3988734
* Komuniecki R et al. Electron-transfer flavoprotein from anaerobic Ascaris suum mitochondria and its role in NADH-dependent 2-methyl branched-chain enoyl-CoA reduction. Biochim Biophys Acta 975:127-31 (1989) PMID:2736251
* Vockley J et al. Mammalian branched-chain acyl-CoA dehydrogenases: molecular cloning and characterization of recombinant enzymes. Methods Enzymol 324:241-58 (2000) PMID:10989435
* Andresen BS et al. Isolated 2-methylbutyrylglycinuria caused by short/branched-chain acyl-CoA dehydrogenase deficiency: identification of a new enzyme defect, resolution of its molecular basis, and evidence for distinct acyl-CoA dehydrogenases in isoleucine and valine metabolism. Am J Hum Genet 67:1095-103 (2000) PMID:11013134
